Zur regulon
Acetobacter pasteurianus IFO 3283-01, RegPrecise 3

Biological process: Zinc homeostasis
Effector: Zinc ion, (Zn2+)
Regulator family: FUR
Regulator locus tag: APA01_22640
Regulog: Zur - Rhodospirillales
Regulator type: Transcription factor
Regulation mode: repressor
Size: 5 genes in 3 operons
Method: comparative genomics reconstruction; positions are relative to the first gene's start codon

Regulated operons:
Operon znuA2-znuC2-znuB2
  Site: AAAATGTAATAGTATTACATTGC at -42 (score 5.8)
  znuA2 (APA01_22630): Zinc ABC transporter, periplasmic-binding protein ZnuA
  znuC2 (APA01_22620): Zinc ABC transporter, ATP-binding protein ZnuC
  znuB2 (APA01_22610): Zinc ABC transporter, inner membrane permease protein ZnuB
Operon omr
  Site: GTAATGTTATAGTGTTACATAAT at -66 (score 5.9)
  omr (APA01_04190): Predicted zinc-regulated TonB-dependent outer membrane transporter
Operon zur
  Site: GCAATGTAATACTATTACATTTT at -105 (score 5.7)
  zur (APA01_22640): Zinc uptake regulation protein Zur
